rhto: Glycerophospholipid metabolism (part 3 of 4)
Organism: Rhodotorula toruloides
450 reactions and 32 genes.

233. MLCL (2-16:1, 3-16:1, 4-18:1):PC (1-18:1, 2-18:1) acyltransferase, mitochondrial membrane, EC 2.3.1.23
   monolysocardiolipin (2-16:1, 3-16:1, 4-18:1) + phosphatidylcholine (1-18:1, 2-18:1) <=> cardiolipin (1-18:1, 2-16:1, 3-16:1, 4-18:1) + 1-acylglycerophosphocholine (18:1)  (mitochondrial membrane)
   Genes: RHTO_01948
   Note: Included by getModelFromHomology

234. MLCL (2-16:1, 3-16:1, 4-18:1):PC (1-16:0, 2-18:1) acyltransferase, mitochondrial membrane, EC 2.3.1.23
   monolysocardiolipin (2-16:1, 3-16:1, 4-18:1) + phosphatidylcholine (1-16:0, 2-18:1) <=> cardiolipin (1-18:1, 2-16:1, 3-16:1, 4-18:1) + 1-acylglycerophosphocholine (16:0)  (mitochondrial membrane)
   Genes: RHTO_01948
   Note: Included by getModelFromHomology

235. MLCL (2-16:1, 3-16:1, 4-18:1):PC (1-16:1, 2-18:1) acyltransferase, mitochondrial membrane, EC 2.3.1.23
   monolysocardiolipin (2-16:1, 3-16:1, 4-18:1) + phosphatidylcholine (1-16:1, 2-18:1) <=> cardiolipin (1-18:1, 2-16:1, 3-16:1, 4-18:1) + 1-acylglycerophosphocholine (16:1)  (mitochondrial membrane)
   Genes: RHTO_01948
   Note: Included by getModelFromHomology

236. MLCL (2-16:1, 3-16:1, 4-18:1):PC (1-18:0, 2-18:1) acyltransferase, mitochondrial membrane, EC 2.3.1.23
   monolysocardiolipin (2-16:1, 3-16:1, 4-18:1) + phosphatidylcholine (1-18:0, 2-18:1) <=> cardiolipin (1-18:1, 2-16:1, 3-16:1, 4-18:1) + 1-acylglycerophosphocholine (18:0)  (mitochondrial membrane)
   Genes: RHTO_01948
   Note: Included by getModelFromHomology

237. MLCL (1-18:1, 2-16:1, 4-18:1):PC (1-16:0, 2-16:1) acyltransferase, mitochondrial membrane, EC 2.3.1.23
   monolysocardiolipin (1-18:1, 2-16:1, 4-18:1) + phosphatidylcholine (1-16:0, 2-16:1) <=> cardiolipin (1-18:1, 2-16:1, 3-16:1, 4-18:1) + 1-acylglycerophosphocholine (16:0)  (mitochondrial membrane)
   Genes: RHTO_01948
   Note: Included by getModelFromHomology

238. MLCL (1-18:1, 2-16:1, 4-18:1):PC (1-16:1, 2-16:1) acyltransferase, mitochondrial membrane, EC 2.3.1.23
   monolysocardiolipin (1-18:1, 2-16:1, 4-18:1) + phosphatidylcholine (1-16:1, 2-16:1) <=> cardiolipin (1-18:1, 2-16:1, 3-16:1, 4-18:1) + 1-acylglycerophosphocholine (16:1)  (mitochondrial membrane)
   Genes: RHTO_01948
   Note: Included by getModelFromHomology

239. MLCL (1-18:1, 2-16:1, 4-18:1):PC (1-18:0, 2-16:1) acyltransferase, mitochondrial membrane, EC 2.3.1.23
   monolysocardiolipin (1-18:1, 2-16:1, 4-18:1) + phosphatidylcholine (1-18:0, 2-16:1) <=> cardiolipin (1-18:1, 2-16:1, 3-16:1, 4-18:1) + 1-acylglycerophosphocholine (18:0)  (mitochondrial membrane)
   Genes: RHTO_01948
   Note: Included by getModelFromHomology

240. MLCL (1-18:1, 2-16:1, 4-18:1):PC (1-18:1, 2-16:1) acyltransferase, mitochondrial membrane, EC 2.3.1.23
   monolysocardiolipin (1-18:1, 2-16:1, 4-18:1) + phosphatidylcholine (1-18:1, 2-16:1) <=> cardiolipin (1-18:1, 2-16:1, 3-16:1, 4-18:1) + 1-acylglycerophosphocholine (18:1)  (mitochondrial membrane)
   Genes: RHTO_01948
   Note: Included by getModelFromHomology

241. MLCL (2-18:1, 3-16:0, 4-16:1):PC (1-18:1, 2-16:1) acyltransferase, mitochondrial membrane, EC 2.3.1.23
   monolysocardiolipin (2-18:1, 3-16:0, 4-16:1) + phosphatidylcholine (1-18:1, 2-16:1) <=> cardiolipin (1-16:1, 2-18:1, 3-16:0, 4-16:1) + 1-acylglycerophosphocholine (18:1)  (mitochondrial membrane)
   Genes: RHTO_01948
   Note: Included by getModelFromHomology

242. MLCL (2-18:1, 3-16:0, 4-16:1):PC (1-16:0, 2-16:1) acyltransferase, mitochondrial membrane, EC 2.3.1.23
   monolysocardiolipin (2-18:1, 3-16:0, 4-16:1) + phosphatidylcholine (1-16:0, 2-16:1) <=> cardiolipin (1-16:1, 2-18:1, 3-16:0, 4-16:1) + 1-acylglycerophosphocholine (16:0)  (mitochondrial membrane)
   Genes: RHTO_01948
   Note: Included by getModelFromHomology

243. MLCL (2-18:1, 3-16:0, 4-16:1):PC (1-16:1, 2-16:1) acyltransferase, mitochondrial membrane, EC 2.3.1.23
   monolysocardiolipin (2-18:1, 3-16:0, 4-16:1) + phosphatidylcholine (1-16:1, 2-16:1) <=> cardiolipin (1-16:1, 2-18:1, 3-16:0, 4-16:1) + 1-acylglycerophosphocholine (16:1)  (mitochondrial membrane)
   Genes: RHTO_01948
   Note: Included by getModelFromHomology

244. MLCL (2-18:1, 3-16:0, 4-16:1):PC (1-18:0, 2-16:1) acyltransferase, mitochondrial membrane, EC 2.3.1.23
   monolysocardiolipin (2-18:1, 3-16:0, 4-16:1) + phosphatidylcholine (1-18:0, 2-16:1) <=> cardiolipin (1-16:1, 2-18:1, 3-16:0, 4-16:1) + 1-acylglycerophosphocholine (18:0)  (mitochondrial membrane)
   Genes: RHTO_01948
   Note: Included by getModelFromHomology

245. MLCL (2-18:1, 3-16:0, 4-16:1):PC (1-18:0, 2-18:1) acyltransferase, mitochondrial membrane, EC 2.3.1.23
   monolysocardiolipin (2-18:1, 3-16:0, 4-16:1) + phosphatidylcholine (1-18:0, 2-18:1) <=> 1-acylglycerophosphocholine (18:0) + cardiolipin (1-18:1, 2-18:1, 3-16:0, 4-16:1)  (mitochondrial membrane)
   Genes: RHTO_01948
   Note: Included by getModelFromHomology

246. MLCL (2-18:1, 3-16:1, 4-16:1):PC (1-18:0, 2-16:1) acyltransferase, mitochondrial membrane, EC 2.3.1.23
   monolysocardiolipin (2-18:1, 3-16:1, 4-16:1) + phosphatidylcholine (1-18:0, 2-16:1) <=> cardiolipin (1-16:1, 2-18:1, 3-16:1, 4-16:1) + 1-acylglycerophosphocholine (18:0)  (mitochondrial membrane)
   Genes: RHTO_01948
   Note: Included by getModelFromHomology

247. MLCL (2-18:1, 3-16:1, 4-16:1):PC (1-16:0, 2-16:1) acyltransferase, mitochondrial membrane, EC 2.3.1.23
   monolysocardiolipin (2-18:1, 3-16:1, 4-16:1) + phosphatidylcholine (1-16:0, 2-16:1) <=> cardiolipin (1-16:1, 2-18:1, 3-16:1, 4-16:1) + 1-acylglycerophosphocholine (16:0)  (mitochondrial membrane)
   Genes: RHTO_01948
   Note: Included by getModelFromHomology

248. MLCL (2-18:1, 3-16:1, 4-16:1):PC (1-16:1, 2-16:1) acyltransferase, mitochondrial membrane, EC 2.3.1.23
   monolysocardiolipin (2-18:1, 3-16:1, 4-16:1) + phosphatidylcholine (1-16:1, 2-16:1) <=> cardiolipin (1-16:1, 2-18:1, 3-16:1, 4-16:1) + 1-acylglycerophosphocholine (16:1)  (mitochondrial membrane)
   Genes: RHTO_01948
   Note: Included by getModelFromHomology

249. MLCL (2-18:1, 3-16:1, 4-16:1):PC (1-18:1, 2-16:1) acyltransferase, mitochondrial membrane, EC 2.3.1.23
   monolysocardiolipin (2-18:1, 3-16:1, 4-16:1) + phosphatidylcholine (1-18:1, 2-16:1) <=> cardiolipin (1-16:1, 2-18:1, 3-16:1, 4-16:1) + 1-acylglycerophosphocholine (18:1)  (mitochondrial membrane)
   Genes: RHTO_01948
   Note: Included by getModelFromHomology

250. MLCL (1-16:1, 2-18:1, 4-16:1):PC (1-16:0, 2-16:1) acyltransferase, mitochondrial membrane, EC 2.3.1.23
   monolysocardiolipin (1-16:1, 2-18:1, 4-16:1) + phosphatidylcholine (1-16:0, 2-16:1) <=> cardiolipin (1-16:1, 2-18:1, 3-16:1, 4-16:1) + 1-acylglycerophosphocholine (16:0)  (mitochondrial membrane)
   Genes: RHTO_01948
   Note: Included by getModelFromHomology

251. MLCL (1-16:1, 2-18:1, 4-16:1):PC (1-16:1, 2-16:1) acyltransferase, mitochondrial membrane, EC 2.3.1.23
   monolysocardiolipin (1-16:1, 2-18:1, 4-16:1) + phosphatidylcholine (1-16:1, 2-16:1) <=> cardiolipin (1-16:1, 2-18:1, 3-16:1, 4-16:1) + 1-acylglycerophosphocholine (16:1)  (mitochondrial membrane)
   Genes: RHTO_01948
   Note: Included by getModelFromHomology

252. MLCL (1-16:1, 2-18:1, 4-16:1):PC (1-18:0, 2-16:1) acyltransferase, mitochondrial membrane, EC 2.3.1.23
   monolysocardiolipin (1-16:1, 2-18:1, 4-16:1) + phosphatidylcholine (1-18:0, 2-16:1) <=> cardiolipin (1-16:1, 2-18:1, 3-16:1, 4-16:1) + 1-acylglycerophosphocholine (18:0)  (mitochondrial membrane)
   Genes: RHTO_01948
   Note: Included by getModelFromHomology

253. MLCL (1-16:1, 2-18:1, 4-16:1):PC (1-18:1, 2-16:1) acyltransferase, mitochondrial membrane, EC 2.3.1.23
   monolysocardiolipin (1-16:1, 2-18:1, 4-16:1) + phosphatidylcholine (1-18:1, 2-16:1) <=> cardiolipin (1-16:1, 2-18:1, 3-16:1, 4-16:1) + 1-acylglycerophosphocholine (18:1)  (mitochondrial membrane)
   Genes: RHTO_01948
   Note: Included by getModelFromHomology

254. MLCL (2-18:1, 3-16:0, 4-16:1):PC (1-18:1, 2-18:1) acyltransferase, mitochondrial membrane, EC 2.3.1.23
   monolysocardiolipin (2-18:1, 3-16:0, 4-16:1) + phosphatidylcholine (1-18:1, 2-18:1) <=> 1-acylglycerophosphocholine (18:1) + cardiolipin (1-18:1, 2-18:1, 3-16:0, 4-16:1)  (mitochondrial membrane)
   Genes: RHTO_01948
   Note: Included by getModelFromHomology

255. MLCL (2-18:1, 3-16:1, 4-16:1):PC (1-18:1, 2-18:1) acyltransferase, mitochondrial membrane, EC 2.3.1.23
   monolysocardiolipin (2-18:1, 3-16:1, 4-16:1) + phosphatidylcholine (1-18:1, 2-18:1) <=> 1-acylglycerophosphocholine (18:1) + cardiolipin (1-18:1, 2-18:1, 3-16:1, 4-16:1)  (mitochondrial membrane)
   Genes: RHTO_01948
   Note: Included by getModelFromHomology

256. MLCL (2-18:1, 3-18:0, 4-16:1):PC (1-18:1, 2-16:1) acyltransferase, mitochondrial membrane, EC 2.3.1.23
   monolysocardiolipin (2-18:1, 3-18:0, 4-16:1) + phosphatidylcholine (1-18:1, 2-16:1) <=> cardiolipin (1-16:1, 2-18:1, 3-18:0, 4-16:1) + 1-acylglycerophosphocholine (18:1)  (mitochondrial membrane)
   Genes: RHTO_01948
   Note: Included by getModelFromHomology

257. MLCL (2-18:1, 3-18:0, 4-16:1):PC (1-16:0, 2-16:1) acyltransferase, mitochondrial membrane, EC 2.3.1.23
   monolysocardiolipin (2-18:1, 3-18:0, 4-16:1) + phosphatidylcholine (1-16:0, 2-16:1) <=> cardiolipin (1-16:1, 2-18:1, 3-18:0, 4-16:1) + 1-acylglycerophosphocholine (16:0)  (mitochondrial membrane)
   Genes: RHTO_01948
   Note: Included by getModelFromHomology

258. MLCL (2-18:1, 3-18:0, 4-16:1):PC (1-16:1, 2-16:1) acyltransferase, mitochondrial membrane, EC 2.3.1.23
   monolysocardiolipin (2-18:1, 3-18:0, 4-16:1) + phosphatidylcholine (1-16:1, 2-16:1) <=> cardiolipin (1-16:1, 2-18:1, 3-18:0, 4-16:1) + 1-acylglycerophosphocholine (16:1)  (mitochondrial membrane)
   Genes: RHTO_01948
   Note: Included by getModelFromHomology

259. MLCL (2-18:1, 3-18:0, 4-16:1):PC (1-18:0, 2-16:1) acyltransferase, mitochondrial membrane, EC 2.3.1.23
   monolysocardiolipin (2-18:1, 3-18:0, 4-16:1) + phosphatidylcholine (1-18:0, 2-16:1) <=> cardiolipin (1-16:1, 2-18:1, 3-18:0, 4-16:1) + 1-acylglycerophosphocholine (18:0)  (mitochondrial membrane)
   Genes: RHTO_01948
   Note: Included by getModelFromHomology

260. MLCL (2-18:1, 3-16:1, 4-16:1):PC (1-18:0, 2-18:1) acyltransferase, mitochondrial membrane, EC 2.3.1.23
   monolysocardiolipin (2-18:1, 3-16:1, 4-16:1) + phosphatidylcholine (1-18:0, 2-18:1) <=> 1-acylglycerophosphocholine (18:0) + cardiolipin (1-18:1, 2-18:1, 3-16:1, 4-16:1)  (mitochondrial membrane)
   Genes: RHTO_01948
   Note: Included by getModelFromHomology

261. MLCL (2-18:1, 3-18:0, 4-16:1):PC (1-18:0, 2-18:1) acyltransferase, mitochondrial membrane, EC 2.3.1.23
   monolysocardiolipin (2-18:1, 3-18:0, 4-16:1) + phosphatidylcholine (1-18:0, 2-18:1) <=> 1-acylglycerophosphocholine (18:0) + cardiolipin (1-18:1, 2-18:1, 3-18:0, 4-16:1)  (mitochondrial membrane)
   Genes: RHTO_01948
   Note: Included by getModelFromHomology

262. MLCL (2-18:1, 3-18:1, 4-16:1):PC (1-18:0, 2-16:1) acyltransferase, mitochondrial membrane, EC 2.3.1.23
   monolysocardiolipin (2-18:1, 3-18:1, 4-16:1) + phosphatidylcholine (1-18:0, 2-16:1) <=> cardiolipin (1-16:1, 2-18:1, 3-18:1, 4-16:1) + 1-acylglycerophosphocholine (18:0)  (mitochondrial membrane)
   Genes: RHTO_01948
   Note: Included by getModelFromHomology

263. MLCL (2-18:1, 3-18:1, 4-16:1):PC (1-16:0, 2-16:1) acyltransferase, mitochondrial membrane, EC 2.3.1.23
   monolysocardiolipin (2-18:1, 3-18:1, 4-16:1) + phosphatidylcholine (1-16:0, 2-16:1) <=> cardiolipin (1-16:1, 2-18:1, 3-18:1, 4-16:1) + 1-acylglycerophosphocholine (16:0)  (mitochondrial membrane)
   Genes: RHTO_01948
   Note: Included by getModelFromHomology

264. MLCL (2-18:1, 3-18:1, 4-16:1):PC (1-16:1, 2-16:1) acyltransferase, mitochondrial membrane, EC 2.3.1.23
   monolysocardiolipin (2-18:1, 3-18:1, 4-16:1) + phosphatidylcholine (1-16:1, 2-16:1) <=> cardiolipin (1-16:1, 2-18:1, 3-18:1, 4-16:1) + 1-acylglycerophosphocholine (16:1)  (mitochondrial membrane)
   Genes: RHTO_01948
   Note: Included by getModelFromHomology

265. MLCL (2-18:1, 3-18:1, 4-16:1):PC (1-18:1, 2-16:1) acyltransferase, mitochondrial membrane, EC 2.3.1.23
   monolysocardiolipin (2-18:1, 3-18:1, 4-16:1) + phosphatidylcholine (1-18:1, 2-16:1) <=> cardiolipin (1-16:1, 2-18:1, 3-18:1, 4-16:1) + 1-acylglycerophosphocholine (18:1)  (mitochondrial membrane)
   Genes: RHTO_01948
   Note: Included by getModelFromHomology

266. MLCL (1-16:1, 2-18:1, 4-16:1):PC (1-16:0, 2-18:1) acyltransferase, mitochondrial membrane, EC 2.3.1.23
   monolysocardiolipin (1-16:1, 2-18:1, 4-16:1) + phosphatidylcholine (1-16:0, 2-18:1) <=> cardiolipin (1-16:1, 2-18:1, 3-18:1, 4-16:1) + 1-acylglycerophosphocholine (16:0)  (mitochondrial membrane)
   Genes: RHTO_01948
   Note: Included by getModelFromHomology

267. MLCL (1-16:1, 2-18:1, 4-16:1):PC (1-16:1, 2-18:1) acyltransferase, mitochondrial membrane, EC 2.3.1.23
   monolysocardiolipin (1-16:1, 2-18:1, 4-16:1) + phosphatidylcholine (1-16:1, 2-18:1) <=> cardiolipin (1-16:1, 2-18:1, 3-18:1, 4-16:1) + 1-acylglycerophosphocholine (16:1)  (mitochondrial membrane)
   Genes: RHTO_01948
   Note: Included by getModelFromHomology

268. MLCL (1-16:1, 2-18:1, 4-16:1):PC (1-18:0, 2-18:1) acyltransferase, mitochondrial membrane, EC 2.3.1.23
   monolysocardiolipin (1-16:1, 2-18:1, 4-16:1) + phosphatidylcholine (1-18:0, 2-18:1) <=> cardiolipin (1-16:1, 2-18:1, 3-18:1, 4-16:1) + 1-acylglycerophosphocholine (18:0)  (mitochondrial membrane)
   Genes: RHTO_01948
   Note: Included by getModelFromHomology

269. MLCL (1-16:1, 2-18:1, 4-16:1):PC (1-18:1, 2-18:1) acyltransferase, mitochondrial membrane, EC 2.3.1.23
   monolysocardiolipin (1-16:1, 2-18:1, 4-16:1) + phosphatidylcholine (1-18:1, 2-18:1) <=> cardiolipin (1-16:1, 2-18:1, 3-18:1, 4-16:1) + 1-acylglycerophosphocholine (18:1)  (mitochondrial membrane)
   Genes: RHTO_01948
   Note: Included by getModelFromHomology

270. MLCL (2-18:1, 3-18:0, 4-16:1):PC (1-18:1, 2-18:1) acyltransferase, mitochondrial membrane, EC 2.3.1.23
   monolysocardiolipin (2-18:1, 3-18:0, 4-16:1) + phosphatidylcholine (1-18:1, 2-18:1) <=> 1-acylglycerophosphocholine (18:1) + cardiolipin (1-18:1, 2-18:1, 3-18:0, 4-16:1)  (mitochondrial membrane)
   Genes: RHTO_01948
   Note: Included by getModelFromHomology

271. MLCL (2-18:1, 3-18:1, 4-16:1):PC (1-18:1, 2-18:1) acyltransferase, mitochondrial membrane, EC 2.3.1.23
   monolysocardiolipin (2-18:1, 3-18:1, 4-16:1) + phosphatidylcholine (1-18:1, 2-18:1) <=> 1-acylglycerophosphocholine (18:1) + cardiolipin (1-18:1, 2-18:1, 3-18:1, 4-16:1)  (mitochondrial membrane)
   Genes: RHTO_01948
   Note: Included by getModelFromHomology

272. MLCL (2-18:1, 3-16:0, 4-18:1):PC (1-18:1, 2-16:1) acyltransferase, mitochondrial membrane, EC 2.3.1.23
   monolysocardiolipin (2-18:1, 3-16:0, 4-18:1) + phosphatidylcholine (1-18:1, 2-16:1) <=> cardiolipin (1-16:1, 2-18:1, 3-16:0, 4-18:1) + 1-acylglycerophosphocholine (18:1)  (mitochondrial membrane)
   Genes: RHTO_01948
   Note: Included by getModelFromHomology

273. MLCL (2-18:1, 3-16:0, 4-18:1):PC (1-16:0, 2-16:1) acyltransferase, mitochondrial membrane, EC 2.3.1.23
   monolysocardiolipin (2-18:1, 3-16:0, 4-18:1) + phosphatidylcholine (1-16:0, 2-16:1) <=> cardiolipin (1-16:1, 2-18:1, 3-16:0, 4-18:1) + 1-acylglycerophosphocholine (16:0)  (mitochondrial membrane)
   Genes: RHTO_01948
   Note: Included by getModelFromHomology

274. MLCL (2-18:1, 3-16:0, 4-18:1):PC (1-16:1, 2-16:1) acyltransferase, mitochondrial membrane, EC 2.3.1.23
   monolysocardiolipin (2-18:1, 3-16:0, 4-18:1) + phosphatidylcholine (1-16:1, 2-16:1) <=> cardiolipin (1-16:1, 2-18:1, 3-16:0, 4-18:1) + 1-acylglycerophosphocholine (16:1)  (mitochondrial membrane)
   Genes: RHTO_01948
   Note: Included by getModelFromHomology

275. MLCL (2-18:1, 3-16:0, 4-18:1):PC (1-18:0, 2-16:1) acyltransferase, mitochondrial membrane, EC 2.3.1.23
   monolysocardiolipin (2-18:1, 3-16:0, 4-18:1) + phosphatidylcholine (1-18:0, 2-16:1) <=> cardiolipin (1-16:1, 2-18:1, 3-16:0, 4-18:1) + 1-acylglycerophosphocholine (18:0)  (mitochondrial membrane)
   Genes: RHTO_01948
   Note: Included by getModelFromHomology

276. MLCL (2-18:1, 3-18:1, 4-16:1):PC (1-18:0, 2-18:1) acyltransferase, mitochondrial membrane, EC 2.3.1.23
   monolysocardiolipin (2-18:1, 3-18:1, 4-16:1) + phosphatidylcholine (1-18:0, 2-18:1) <=> 1-acylglycerophosphocholine (18:0) + cardiolipin (1-18:1, 2-18:1, 3-18:1, 4-16:1)  (mitochondrial membrane)
   Genes: RHTO_01948
   Note: Included by getModelFromHomology

277. MLCL (2-18:1, 3-16:0, 4-18:1):PC (1-18:0, 2-18:1) acyltransferase, mitochondrial membrane, EC 2.3.1.23
   monolysocardiolipin (2-18:1, 3-16:0, 4-18:1) + phosphatidylcholine (1-18:0, 2-18:1) <=> 1-acylglycerophosphocholine (18:0) + cardiolipin (1-18:1, 2-18:1, 3-16:0, 4-18:1)  (mitochondrial membrane)
   Genes: RHTO_01948
   Note: Included by getModelFromHomology

278. MLCL (2-18:1, 3-16:1, 4-18:1):PC (1-18:0, 2-16:1) acyltransferase, mitochondrial membrane, EC 2.3.1.23
   monolysocardiolipin (2-18:1, 3-16:1, 4-18:1) + phosphatidylcholine (1-18:0, 2-16:1) <=> cardiolipin (1-16:1, 2-18:1, 3-16:1, 4-18:1) + 1-acylglycerophosphocholine (18:0)  (mitochondrial membrane)
   Genes: RHTO_01948
   Note: Included by getModelFromHomology

279. MLCL (2-18:1, 3-16:1, 4-18:1):PC (1-16:0, 2-16:1) acyltransferase, mitochondrial membrane, EC 2.3.1.23
   monolysocardiolipin (2-18:1, 3-16:1, 4-18:1) + phosphatidylcholine (1-16:0, 2-16:1) <=> cardiolipin (1-16:1, 2-18:1, 3-16:1, 4-18:1) + 1-acylglycerophosphocholine (16:0)  (mitochondrial membrane)
   Genes: RHTO_01948
   Note: Included by getModelFromHomology

280. MLCL (2-18:1, 3-16:1, 4-18:1):PC (1-16:1, 2-16:1) acyltransferase, mitochondrial membrane, EC 2.3.1.23
   monolysocardiolipin (2-18:1, 3-16:1, 4-18:1) + phosphatidylcholine (1-16:1, 2-16:1) <=> cardiolipin (1-16:1, 2-18:1, 3-16:1, 4-18:1) + 1-acylglycerophosphocholine (16:1)  (mitochondrial membrane)
   Genes: RHTO_01948
   Note: Included by getModelFromHomology

281. MLCL (2-18:1, 3-16:1, 4-18:1):PC (1-18:1, 2-16:1) acyltransferase, mitochondrial membrane, EC 2.3.1.23
   monolysocardiolipin (2-18:1, 3-16:1, 4-18:1) + phosphatidylcholine (1-18:1, 2-16:1) <=> cardiolipin (1-16:1, 2-18:1, 3-16:1, 4-18:1) + 1-acylglycerophosphocholine (18:1)  (mitochondrial membrane)
   Genes: RHTO_01948
   Note: Included by getModelFromHomology

282. MLCL (1-16:1, 2-18:1, 4-18:1):PC (1-16:0, 2-16:1) acyltransferase, mitochondrial membrane, EC 2.3.1.23
   monolysocardiolipin (1-16:1, 2-18:1, 4-18:1) + phosphatidylcholine (1-16:0, 2-16:1) <=> cardiolipin (1-16:1, 2-18:1, 3-16:1, 4-18:1) + 1-acylglycerophosphocholine (16:0)  (mitochondrial membrane)
   Genes: RHTO_01948
   Note: Included by getModelFromHomology

283. MLCL (1-16:1, 2-18:1, 4-18:1):PC (1-16:1, 2-16:1) acyltransferase, mitochondrial membrane, EC 2.3.1.23
   monolysocardiolipin (1-16:1, 2-18:1, 4-18:1) + phosphatidylcholine (1-16:1, 2-16:1) <=> cardiolipin (1-16:1, 2-18:1, 3-16:1, 4-18:1) + 1-acylglycerophosphocholine (16:1)  (mitochondrial membrane)
   Genes: RHTO_01948
   Note: Included by getModelFromHomology

284. MLCL (1-16:1, 2-18:1, 4-18:1):PC (1-18:0, 2-16:1) acyltransferase, mitochondrial membrane, EC 2.3.1.23
   monolysocardiolipin (1-16:1, 2-18:1, 4-18:1) + phosphatidylcholine (1-18:0, 2-16:1) <=> cardiolipin (1-16:1, 2-18:1, 3-16:1, 4-18:1) + 1-acylglycerophosphocholine (18:0)  (mitochondrial membrane)
   Genes: RHTO_01948
   Note: Included by getModelFromHomology

285. MLCL (1-16:1, 2-18:1, 4-18:1):PC (1-18:1, 2-16:1) acyltransferase, mitochondrial membrane, EC 2.3.1.23
   monolysocardiolipin (1-16:1, 2-18:1, 4-18:1) + phosphatidylcholine (1-18:1, 2-16:1) <=> cardiolipin (1-16:1, 2-18:1, 3-16:1, 4-18:1) + 1-acylglycerophosphocholine (18:1)  (mitochondrial membrane)
   Genes: RHTO_01948
   Note: Included by getModelFromHomology

286. MLCL (2-18:1, 3-16:0, 4-18:1):PC (1-18:1, 2-18:1) acyltransferase, mitochondrial membrane, EC 2.3.1.23
   monolysocardiolipin (2-18:1, 3-16:0, 4-18:1) + phosphatidylcholine (1-18:1, 2-18:1) <=> 1-acylglycerophosphocholine (18:1) + cardiolipin (1-18:1, 2-18:1, 3-16:0, 4-18:1)  (mitochondrial membrane)
   Genes: RHTO_01948
   Note: Included by getModelFromHomology

287. MLCL (2-18:1, 3-16:1, 4-18:1):PC (1-18:1, 2-18:1) acyltransferase, mitochondrial membrane, EC 2.3.1.23
   monolysocardiolipin (2-18:1, 3-16:1, 4-18:1) + phosphatidylcholine (1-18:1, 2-18:1) <=> 1-acylglycerophosphocholine (18:1) + cardiolipin (1-18:1, 2-18:1, 3-16:1, 4-18:1)  (mitochondrial membrane)
   Genes: RHTO_01948
   Note: Included by getModelFromHomology

288. MLCL (1-16:0, 2-16:1, 4-16:1):PC (1-18:1, 2-16:1) acyltransferase, mitochondrial membrane, EC 2.3.1.23
   monolysocardiolipin (1-16:0, 2-16:1, 4-16:1) + phosphatidylcholine (1-18:1, 2-16:1) <=> cardiolipin (1-16:0, 2-16:1, 3-16:1, 4-16:1) + 1-acylglycerophosphocholine (18:1)  (mitochondrial membrane)
   Genes: RHTO_01948
   Note: Included by getModelFromHomology

289. MLCL (1-16:0, 2-16:1, 4-16:1):PC (1-16:0, 2-16:1) acyltransferase, mitochondrial membrane, EC 2.3.1.23
   monolysocardiolipin (1-16:0, 2-16:1, 4-16:1) + phosphatidylcholine (1-16:0, 2-16:1) <=> cardiolipin (1-16:0, 2-16:1, 3-16:1, 4-16:1) + 1-acylglycerophosphocholine (16:0)  (mitochondrial membrane)
   Genes: RHTO_01948
   Note: Included by getModelFromHomology

290. MLCL (1-16:0, 2-16:1, 4-16:1):PC (1-16:1, 2-16:1) acyltransferase, mitochondrial membrane, EC 2.3.1.23
   monolysocardiolipin (1-16:0, 2-16:1, 4-16:1) + phosphatidylcholine (1-16:1, 2-16:1) <=> cardiolipin (1-16:0, 2-16:1, 3-16:1, 4-16:1) + 1-acylglycerophosphocholine (16:1)  (mitochondrial membrane)
   Genes: RHTO_01948
   Note: Included by getModelFromHomology

291. MLCL (1-16:0, 2-16:1, 4-16:1):PC (1-18:0, 2-16:1) acyltransferase, mitochondrial membrane, EC 2.3.1.23
   monolysocardiolipin (1-16:0, 2-16:1, 4-16:1) + phosphatidylcholine (1-18:0, 2-16:1) <=> cardiolipin (1-16:0, 2-16:1, 3-16:1, 4-16:1) + 1-acylglycerophosphocholine (18:0)  (mitochondrial membrane)
   Genes: RHTO_01948
   Note: Included by getModelFromHomology

292. MLCL (2-18:1, 3-16:1, 4-18:1):PC (1-18:0, 2-18:1) acyltransferase, mitochondrial membrane, EC 2.3.1.23
   monolysocardiolipin (2-18:1, 3-16:1, 4-18:1) + phosphatidylcholine (1-18:0, 2-18:1) <=> 1-acylglycerophosphocholine (18:0) + cardiolipin (1-18:1, 2-18:1, 3-16:1, 4-18:1)  (mitochondrial membrane)
   Genes: RHTO_01948
   Note: Included by getModelFromHomology

293. MLCL (1-16:0, 2-16:1, 4-16:1):PC (1-18:0, 2-18:1) acyltransferase, mitochondrial membrane, EC 2.3.1.23
   monolysocardiolipin (1-16:0, 2-16:1, 4-16:1) + phosphatidylcholine (1-18:0, 2-18:1) <=> cardiolipin (1-16:0, 2-16:1, 3-18:1, 4-16:1) + 1-acylglycerophosphocholine (18:0)  (mitochondrial membrane)
   Genes: RHTO_01948
   Note: Included by getModelFromHomology

294. MLCL (1-16:0, 2-16:1, 4-16:1):PC (1-16:0, 2-18:1) acyltransferase, mitochondrial membrane, EC 2.3.1.23
   monolysocardiolipin (1-16:0, 2-16:1, 4-16:1) + phosphatidylcholine (1-16:0, 2-18:1) <=> cardiolipin (1-16:0, 2-16:1, 3-18:1, 4-16:1) + 1-acylglycerophosphocholine (16:0)  (mitochondrial membrane)
   Genes: RHTO_01948
   Note: Included by getModelFromHomology

295. MLCL (1-16:0, 2-16:1, 4-16:1):PC (1-16:1, 2-18:1) acyltransferase, mitochondrial membrane, EC 2.3.1.23
   monolysocardiolipin (1-16:0, 2-16:1, 4-16:1) + phosphatidylcholine (1-16:1, 2-18:1) <=> cardiolipin (1-16:0, 2-16:1, 3-18:1, 4-16:1) + 1-acylglycerophosphocholine (16:1)  (mitochondrial membrane)
   Genes: RHTO_01948
   Note: Included by getModelFromHomology

296. MLCL (1-16:0, 2-16:1, 4-16:1):PC (1-18:1, 2-18:1) acyltransferase, mitochondrial membrane, EC 2.3.1.23
   monolysocardiolipin (1-16:0, 2-16:1, 4-16:1) + phosphatidylcholine (1-18:1, 2-18:1) <=> cardiolipin (1-16:0, 2-16:1, 3-18:1, 4-16:1) + 1-acylglycerophosphocholine (18:1)  (mitochondrial membrane)
   Genes: RHTO_01948
   Note: Included by getModelFromHomology

297. MLCL (1-16:0, 2-16:1, 4-18:1):PC (1-18:1, 2-16:1) acyltransferase, mitochondrial membrane, EC 2.3.1.23
   monolysocardiolipin (1-16:0, 2-16:1, 4-18:1) + phosphatidylcholine (1-18:1, 2-16:1) <=> cardiolipin (1-16:0, 2-16:1, 3-16:1, 4-18:1) + 1-acylglycerophosphocholine (18:1)  (mitochondrial membrane)
   Genes: RHTO_01948
   Note: Included by getModelFromHomology

298. MLCL (1-16:0, 2-16:1, 4-18:1):PC (1-16:0, 2-16:1) acyltransferase, mitochondrial membrane, EC 2.3.1.23
   monolysocardiolipin (1-16:0, 2-16:1, 4-18:1) + phosphatidylcholine (1-16:0, 2-16:1) <=> cardiolipin (1-16:0, 2-16:1, 3-16:1, 4-18:1) + 1-acylglycerophosphocholine (16:0)  (mitochondrial membrane)
   Genes: RHTO_01948
   Note: Included by getModelFromHomology

299. MLCL (1-16:0, 2-16:1, 4-18:1):PC (1-16:1, 2-16:1) acyltransferase, mitochondrial membrane, EC 2.3.1.23
   monolysocardiolipin (1-16:0, 2-16:1, 4-18:1) + phosphatidylcholine (1-16:1, 2-16:1) <=> cardiolipin (1-16:0, 2-16:1, 3-16:1, 4-18:1) + 1-acylglycerophosphocholine (16:1)  (mitochondrial membrane)
   Genes: RHTO_01948
   Note: Included by getModelFromHomology

300. MLCL (1-16:0, 2-16:1, 4-18:1):PC (1-18:0, 2-16:1) acyltransferase, mitochondrial membrane, EC 2.3.1.23
   monolysocardiolipin (1-16:0, 2-16:1, 4-18:1) + phosphatidylcholine (1-18:0, 2-16:1) <=> cardiolipin (1-16:0, 2-16:1, 3-16:1, 4-18:1) + 1-acylglycerophosphocholine (18:0)  (mitochondrial membrane)
   Genes: RHTO_01948
   Note: Included by getModelFromHomology

301. MLCL (1-16:0, 2-16:1, 4-18:1):PC (1-18:0, 2-18:1) acyltransferase, mitochondrial membrane, EC 2.3.1.23
   monolysocardiolipin (1-16:0, 2-16:1, 4-18:1) + phosphatidylcholine (1-18:0, 2-18:1) <=> 1-acylglycerophosphocholine (18:0) + cardiolipin (1-16:0, 2-16:1, 3-18:1, 4-18:1)  (mitochondrial membrane)
   Genes: RHTO_01948
   Note: Included by getModelFromHomology

302. MLCL (1-16:1, 2-16:1, 4-18:1):PC (1-18:0, 2-18:1) acyltransferase, mitochondrial membrane, EC 2.3.1.23
   monolysocardiolipin (1-16:1, 2-16:1, 4-18:1) + phosphatidylcholine (1-18:0, 2-18:1) <=> 1-acylglycerophosphocholine (18:0) + cardiolipin (1-16:1, 2-16:1, 3-18:1, 4-18:1)  (mitochondrial membrane)
   Genes: RHTO_01948
   Note: Included by getModelFromHomology

303. MLCL (1-18:0, 2-16:1, 4-16:1):PC (1-18:0, 2-16:1) acyltransferase, mitochondrial membrane, EC 2.3.1.23
   monolysocardiolipin (1-18:0, 2-16:1, 4-16:1) + phosphatidylcholine (1-18:0, 2-16:1) <=> cardiolipin (1-18:0, 2-16:1, 3-16:1, 4-16:1) + 1-acylglycerophosphocholine (18:0)  (mitochondrial membrane)
   Genes: RHTO_01948
   Note: Included by getModelFromHomology

304. MLCL (1-18:0, 2-16:1, 4-16:1):PC (1-16:0, 2-16:1) acyltransferase, mitochondrial membrane, EC 2.3.1.23
   monolysocardiolipin (1-18:0, 2-16:1, 4-16:1) + phosphatidylcholine (1-16:0, 2-16:1) <=> cardiolipin (1-18:0, 2-16:1, 3-16:1, 4-16:1) + 1-acylglycerophosphocholine (16:0)  (mitochondrial membrane)
   Genes: RHTO_01948
   Note: Included by getModelFromHomology

305. MLCL (1-18:0, 2-16:1, 4-16:1):PC (1-16:1, 2-16:1) acyltransferase, mitochondrial membrane, EC 2.3.1.23
   monolysocardiolipin (1-18:0, 2-16:1, 4-16:1) + phosphatidylcholine (1-16:1, 2-16:1) <=> cardiolipin (1-18:0, 2-16:1, 3-16:1, 4-16:1) + 1-acylglycerophosphocholine (16:1)  (mitochondrial membrane)
   Genes: RHTO_01948
   Note: Included by getModelFromHomology

306. MLCL (1-18:0, 2-16:1, 4-16:1):PC (1-18:1, 2-16:1) acyltransferase, mitochondrial membrane, EC 2.3.1.23
   monolysocardiolipin (1-18:0, 2-16:1, 4-16:1) + phosphatidylcholine (1-18:1, 2-16:1) <=> cardiolipin (1-18:0, 2-16:1, 3-16:1, 4-16:1) + 1-acylglycerophosphocholine (18:1)  (mitochondrial membrane)
   Genes: RHTO_01948
   Note: Included by getModelFromHomology

307. MLCL (1-16:0, 2-16:1, 4-18:1):PC (1-18:1, 2-18:1) acyltransferase, mitochondrial membrane, EC 2.3.1.23
   monolysocardiolipin (1-16:0, 2-16:1, 4-18:1) + phosphatidylcholine (1-18:1, 2-18:1) <=> 1-acylglycerophosphocholine (18:1) + cardiolipin (1-16:0, 2-16:1, 3-18:1, 4-18:1)  (mitochondrial membrane)
   Genes: RHTO_01948
   Note: Included by getModelFromHomology

308. MLCL (1-16:1, 2-16:1, 4-18:1):PC (1-18:1, 2-18:1) acyltransferase, mitochondrial membrane, EC 2.3.1.23
   monolysocardiolipin (1-16:1, 2-16:1, 4-18:1) + phosphatidylcholine (1-18:1, 2-18:1) <=> 1-acylglycerophosphocholine (18:1) + cardiolipin (1-16:1, 2-16:1, 3-18:1, 4-18:1)  (mitochondrial membrane)
   Genes: RHTO_01948
   Note: Included by getModelFromHomology

309. MLCL (1-18:0, 2-16:1, 4-16:1):PC (1-18:1, 2-18:1) acyltransferase, mitochondrial membrane, EC 2.3.1.23
   monolysocardiolipin (1-18:0, 2-16:1, 4-16:1) + phosphatidylcholine (1-18:1, 2-18:1) <=> cardiolipin (1-18:0, 2-16:1, 3-18:1, 4-16:1) + 1-acylglycerophosphocholine (18:1)  (mitochondrial membrane)
   Genes: RHTO_01948
   Note: Included by getModelFromHomology

310. MLCL (1-18:0, 2-16:1, 4-16:1):PC (1-16:0, 2-18:1) acyltransferase, mitochondrial membrane, EC 2.3.1.23
   monolysocardiolipin (1-18:0, 2-16:1, 4-16:1) + phosphatidylcholine (1-16:0, 2-18:1) <=> cardiolipin (1-18:0, 2-16:1, 3-18:1, 4-16:1) + 1-acylglycerophosphocholine (16:0)  (mitochondrial membrane)
   Genes: RHTO_01948
   Note: Included by getModelFromHomology

311. MLCL (1-18:0, 2-16:1, 4-16:1):PC (1-16:1, 2-18:1) acyltransferase, mitochondrial membrane, EC 2.3.1.23
   monolysocardiolipin (1-18:0, 2-16:1, 4-16:1) + phosphatidylcholine (1-16:1, 2-18:1) <=> cardiolipin (1-18:0, 2-16:1, 3-18:1, 4-16:1) + 1-acylglycerophosphocholine (16:1)  (mitochondrial membrane)
   Genes: RHTO_01948
   Note: Included by getModelFromHomology

312. MLCL (1-18:0, 2-16:1, 4-16:1):PC (1-18:0, 2-18:1) acyltransferase, mitochondrial membrane, EC 2.3.1.23
   monolysocardiolipin (1-18:0, 2-16:1, 4-16:1) + phosphatidylcholine (1-18:0, 2-18:1) <=> cardiolipin (1-18:0, 2-16:1, 3-18:1, 4-16:1) + 1-acylglycerophosphocholine (18:0)  (mitochondrial membrane)
   Genes: RHTO_01948
   Note: Included by getModelFromHomology

313. MLCL (1-18:0, 2-16:1, 4-18:1):PC (1-18:0, 2-16:1) acyltransferase, mitochondrial membrane, EC 2.3.1.23
   monolysocardiolipin (1-18:0, 2-16:1, 4-18:1) + phosphatidylcholine (1-18:0, 2-16:1) <=> cardiolipin (1-18:0, 2-16:1, 3-16:1, 4-18:1) + 1-acylglycerophosphocholine (18:0)  (mitochondrial membrane)
   Genes: RHTO_01948
   Note: Included by getModelFromHomology

314. MLCL (1-18:0, 2-16:1, 4-18:1):PC (1-16:0, 2-16:1) acyltransferase, mitochondrial membrane, EC 2.3.1.23
   monolysocardiolipin (1-18:0, 2-16:1, 4-18:1) + phosphatidylcholine (1-16:0, 2-16:1) <=> cardiolipin (1-18:0, 2-16:1, 3-16:1, 4-18:1) + 1-acylglycerophosphocholine (16:0)  (mitochondrial membrane)
   Genes: RHTO_01948
   Note: Included by getModelFromHomology

315. MLCL (1-18:0, 2-16:1, 4-18:1):PC (1-16:1, 2-16:1) acyltransferase, mitochondrial membrane, EC 2.3.1.23
   monolysocardiolipin (1-18:0, 2-16:1, 4-18:1) + phosphatidylcholine (1-16:1, 2-16:1) <=> cardiolipin (1-18:0, 2-16:1, 3-16:1, 4-18:1) + 1-acylglycerophosphocholine (16:1)  (mitochondrial membrane)
   Genes: RHTO_01948
   Note: Included by getModelFromHomology

316. MLCL (1-18:0, 2-16:1, 4-18:1):PC (1-18:1, 2-16:1) acyltransferase, mitochondrial membrane, EC 2.3.1.23
   monolysocardiolipin (1-18:0, 2-16:1, 4-18:1) + phosphatidylcholine (1-18:1, 2-16:1) <=> cardiolipin (1-18:0, 2-16:1, 3-16:1, 4-18:1) + 1-acylglycerophosphocholine (18:1)  (mitochondrial membrane)
   Genes: RHTO_01948
   Note: Included by getModelFromHomology

317. MLCL (1-18:0, 2-16:1, 4-18:1):PC (1-18:1, 2-18:1) acyltransferase, mitochondrial membrane, EC 2.3.1.23
   monolysocardiolipin (1-18:0, 2-16:1, 4-18:1) + phosphatidylcholine (1-18:1, 2-18:1) <=> 1-acylglycerophosphocholine (18:1) + cardiolipin (1-18:0, 2-16:1, 3-18:1, 4-18:1)  (mitochondrial membrane)
   Genes: RHTO_01948
   Note: Included by getModelFromHomology

318. MLCL (1-18:1, 2-16:1, 4-18:1):PC (1-18:1, 2-18:1) acyltransferase, mitochondrial membrane, EC 2.3.1.23
   monolysocardiolipin (1-18:1, 2-16:1, 4-18:1) + phosphatidylcholine (1-18:1, 2-18:1) <=> 1-acylglycerophosphocholine (18:1) + cardiolipin (1-18:1, 2-16:1, 3-18:1, 4-18:1)  (mitochondrial membrane)
   Genes: RHTO_01948
   Note: Included by getModelFromHomology

319. MLCL (1-16:0, 2-18:1, 4-16:1):PC (1-18:1, 2-16:1) acyltransferase, mitochondrial membrane, EC 2.3.1.23
   monolysocardiolipin (1-16:0, 2-18:1, 4-16:1) + phosphatidylcholine (1-18:1, 2-16:1) <=> cardiolipin (1-16:0, 2-18:1, 3-16:1, 4-16:1) + 1-acylglycerophosphocholine (18:1)  (mitochondrial membrane)
   Genes: RHTO_01948
   Note: Included by getModelFromHomology

320. MLCL (1-16:0, 2-18:1, 4-16:1):PC (1-16:0, 2-16:1) acyltransferase, mitochondrial membrane, EC 2.3.1.23
   monolysocardiolipin (1-16:0, 2-18:1, 4-16:1) + phosphatidylcholine (1-16:0, 2-16:1) <=> cardiolipin (1-16:0, 2-18:1, 3-16:1, 4-16:1) + 1-acylglycerophosphocholine (16:0)  (mitochondrial membrane)
   Genes: RHTO_01948
   Note: Included by getModelFromHomology

321. MLCL (1-16:0, 2-18:1, 4-16:1):PC (1-16:1, 2-16:1) acyltransferase, mitochondrial membrane, EC 2.3.1.23
   monolysocardiolipin (1-16:0, 2-18:1, 4-16:1) + phosphatidylcholine (1-16:1, 2-16:1) <=> cardiolipin (1-16:0, 2-18:1, 3-16:1, 4-16:1) + 1-acylglycerophosphocholine (16:1)  (mitochondrial membrane)
   Genes: RHTO_01948
   Note: Included by getModelFromHomology

322. MLCL (1-16:0, 2-18:1, 4-16:1):PC (1-18:0, 2-16:1) acyltransferase, mitochondrial membrane, EC 2.3.1.23
   monolysocardiolipin (1-16:0, 2-18:1, 4-16:1) + phosphatidylcholine (1-18:0, 2-16:1) <=> cardiolipin (1-16:0, 2-18:1, 3-16:1, 4-16:1) + 1-acylglycerophosphocholine (18:0)  (mitochondrial membrane)
   Genes: RHTO_01948
   Note: Included by getModelFromHomology

323. MLCL (1-18:0, 2-16:1, 4-18:1):PC (1-18:0, 2-18:1) acyltransferase, mitochondrial membrane, EC 2.3.1.23
   monolysocardiolipin (1-18:0, 2-16:1, 4-18:1) + phosphatidylcholine (1-18:0, 2-18:1) <=> 1-acylglycerophosphocholine (18:0) + cardiolipin (1-18:0, 2-16:1, 3-18:1, 4-18:1)  (mitochondrial membrane)
   Genes: RHTO_01948
   Note: Included by getModelFromHomology

324. MLCL (1-18:1, 2-16:1, 4-18:1):PC (1-18:0, 2-18:1) acyltransferase, mitochondrial membrane, EC 2.3.1.23
   monolysocardiolipin (1-18:1, 2-16:1, 4-18:1) + phosphatidylcholine (1-18:0, 2-18:1) <=> 1-acylglycerophosphocholine (18:0) + cardiolipin (1-18:1, 2-16:1, 3-18:1, 4-18:1)  (mitochondrial membrane)
   Genes: RHTO_01948
   Note: Included by getModelFromHomology

325. MLCL (1-16:0, 2-18:1, 4-16:1):PC (1-18:0, 2-18:1) acyltransferase, mitochondrial membrane, EC 2.3.1.23
   monolysocardiolipin (1-16:0, 2-18:1, 4-16:1) + phosphatidylcholine (1-18:0, 2-18:1) <=> cardiolipin (1-16:0, 2-18:1, 3-18:1, 4-16:1) + 1-acylglycerophosphocholine (18:0)  (mitochondrial membrane)
   Genes: RHTO_01948
   Note: Included by getModelFromHomology

326. MLCL (1-16:0, 2-18:1, 4-16:1):PC (1-16:0, 2-18:1) acyltransferase, mitochondrial membrane, EC 2.3.1.23
   monolysocardiolipin (1-16:0, 2-18:1, 4-16:1) + phosphatidylcholine (1-16:0, 2-18:1) <=> cardiolipin (1-16:0, 2-18:1, 3-18:1, 4-16:1) + 1-acylglycerophosphocholine (16:0)  (mitochondrial membrane)
   Genes: RHTO_01948
   Note: Included by getModelFromHomology

327. MLCL (1-16:0, 2-18:1, 4-16:1):PC (1-16:1, 2-18:1) acyltransferase, mitochondrial membrane, EC 2.3.1.23
   monolysocardiolipin (1-16:0, 2-18:1, 4-16:1) + phosphatidylcholine (1-16:1, 2-18:1) <=> cardiolipin (1-16:0, 2-18:1, 3-18:1, 4-16:1) + 1-acylglycerophosphocholine (16:1)  (mitochondrial membrane)
   Genes: RHTO_01948
   Note: Included by getModelFromHomology

328. MLCL (1-16:0, 2-18:1, 4-16:1):PC (1-18:1, 2-18:1) acyltransferase, mitochondrial membrane, EC 2.3.1.23
   monolysocardiolipin (1-16:0, 2-18:1, 4-16:1) + phosphatidylcholine (1-18:1, 2-18:1) <=> cardiolipin (1-16:0, 2-18:1, 3-18:1, 4-16:1) + 1-acylglycerophosphocholine (18:1)  (mitochondrial membrane)
   Genes: RHTO_01948
   Note: Included by getModelFromHomology